MNXR115545: long-chain-fatty-acyl-glutamate deacylase

Reaction: a long-chain fatty acid (MNXM726854) + L-glutamate (MNXM741173) = an N-long-chain-fatty-acyl-L-glutamate (MNXM736749) + H2O (WATER)
Not balanced or not checked.
EC numbers: 3.5.1.55 (long-chain-fatty-acyl-glutamate deacylase)

The same reaction in each source database:
- MetaCyc 3.5.1.55-RXN: an N-long-chain-fatty-acyl-L-glutamate + H2O = L-glutamate + a long-chain fatty acid
- ModelSEED rxn40747: H2O + CPD-198 = L-Glutamate + Long-Chain-Fatty-Acids
